beta-lactamase
EC 3.5.2.6
Class: Hydrolases > Acting on carbon-nitrogen bonds, other than peptide bonds > In cyclic amides
Systematic name: beta-lactam hydrolase
Also called: penicillinase; cephalosporinase; neutrapen; penicillin beta-lactamase; exopenicillinase; ampicillinase; penicillin amido-beta-lactamhydrolase; penicillinase I; penicillinase II; beta-lactamase I; beta-lactamase II; beta-lactamase III; beta-lactamase A; beta-lactamase B; beta-lactamase C; beta-lactamase AME I; cephalosporin-beta-lactamase; carbapenemase

[Reaction]
- a beta-lactam + H2O = a substituted beta-amino acid

[Reactions in KEGG]
- beta-Lactam + H2O <=> Substituted beta-amino acid (R03743)
- Penicillin G + H2O <=> Benzylpenicilloic acid (R04318)
- Penicillin + H2O <=> Penicilloic acid (R06363)

[Substrates]
- beta-lactam; H2O

[Products]
- substituted beta-amino acid

[Pathways]
- Penicillin and cephalosporin biosynthesis (map00311)
- Biosynthesis of secondary metabolites (map01110)

[Comment]
- A group of enzymes of varying specificity hydrolysing beta-lactams; some act more rapidly on penicillins, some more rapidly on cephalosporins. The latter were formerly listed as EC 3.5.2.8, cephalosporinase.

[Orthologs]
- beta-lactamase class D OXA-29 (blaOXA-29, K22352)
- beta-lactamase class A CARB-1, PSE family (blaCARB-1, K18795)
- beta-lactamase class D OXA-214 (blaOXA-214, K19321)
- beta-lactamase class D OXA-134 (blaOXA-134, K19319)
- beta-lactamase class A SHV (blaSHV, K18699)
- beta-lactamase class D OXA-209 (blaOXA-209, K22351)
- beta-lactamase class C PDC (blaPDC, K20320)
- metallo-beta-lactamase class B IND (blaIND, K19216)
- beta-lactamase class C CMY-1 (blaCMY-1, K19095)
- beta-lactamase class C ACT/MIR (blaACT_MIR, K19215)
- beta-lactamase class A PER (blaPER, K18797)
- metallo-beta-lactamase class B NDM (blaNDM, K18780)
- beta-lactamase class D OXA-42 (blaOXA-42, K19209)
- beta-lactamase class D OXA-61 (blaOXA-61, K19210)
- beta-lactamase class D OXA-211 (blaOXA-211, K19320)
- beta-lactamase class D OXA-58 (blaOXA-58, K18972)
- beta-lactamase class A CARB-17 (blaCARB-17, K19217)
- beta-lactamase class C FOX (blaFOX, K19101)
- beta-lactamase class B BlaB (blaBlaB, K24162)
- beta-lactamase class D OXA-213 (blaOXA-213, K19318)
- beta-lactamase class A (penP, K17836)
- beta-lactamase class D OXA-114 (blaOXA-114, K22335)
- beta-lactamase class D OXA-48 (blaOXA-48, K18976)
- beta-lactamase class D OXA-184 (blaOXA-184, K22331)
- beta-lactamase class D OXA-2 (blaOXA-2, K18791)
- beta-lactamase class B GOB (blaGOP, K24161)
- beta-lactamase class C CMY-2 (blaCMY-2, K19096)
- metallo-beta-lactamase class B VIM (blaVIM, K18781)
- beta-lactamase class D OXA-9 (blaOXA-9, K19098)
- beta-lactamase class A SME (blaSME, K22346)
- beta-lactamase class A GES (blaGES, K18970)
- beta-lactamase class A LAP (blaLAP, K24159)
- beta-lactamase class C DHA (blaDHA, K19100)
- beta-lactamase class D OXA-22 (blaOXA-22, K21276)
- metallo-beta-lactamase class B IMP (blaIMP, K18782)
- beta-lactamase class A KPC (blaKPC, K18768)
- beta-lactamase class A CTX-M (blaCTX-M, K18767)
- beta-lactamase class A LEN (blaLEN, K18796)
- beta-lactamase class D OXA-229 (blaOXA-229, K19322)
- beta-lactamase class D OXA-60 (blaOXA-60, K21277)
- metallo-beta-lactamase class B (bla2, blm, K17837)
- beta-lactamase class D OXA-548 (blaOXA-548, K22332)
- beta-lactamase class D OXA-1 (blaOXA-1, K18790)
- beta-lactamase class D (oxa, K17838)
- beta-lactamase class A IMI (blaIMI, K19316)
- beta-lactamase class C ADC (blaADC, K20319)
- beta-lactamase class D OXA-10 (blaOXA-10, K18792)
- beta-lactamase class D OXA-493 (blaOXA-493, K22333)
- beta-lactamase class D OXA-12 (blaOXA-12, K19213)
- beta-lactamase class A BlaZ (blaZ, K18766)
- beta-lactamase class A OXY (blaOXY, K24153)
- beta-lactamase class A VEB (blaVEB, K19097)
- beta-lactamase class D OXA-51 (blaOXA-51, K18794)
- beta-lactamase class A TEM (blaTEM, K18698)
- beta-lactamase class D OXA-286 (blaOXA-286, K21266)
- beta-lactamase class A BEL (blaBEL, K19317)
- metallo-beta-lactamase class B GIM (blaGIM, K19099)
- beta-lactamase class D OXA-464 (blaOXA-464, K22334)
- beta-lactamase class D OXA-23 (blaOXA-23, K18793)
- beta-lactamase class A CARB-5, RTG family (blaCARB-5, K19218)
- beta-lactamase class D OXA-50 (blaOXA-50, K18973)
- beta-lactamase class D OXA-62 (blaOXA-62, K19211)
- beta-lactamase class C ACC (blaACC, K19214)
- beta-lactamase class D OXA-63 (blaOXA-63, K19212)
- beta-lactamase class D OXA-24 (blaOXA-24, K18971)
- beta-lactamase class C (ampC, K01467): E. coli ampC

[History]
- EC 3.5.2.6 created 1961, modified 1981 (EC 3.5.2.8 created 1972, incorporated 1978)

[References]
- Citri N. Penicillinase and other beta-lactamases. In: Boyer PD (ed). The Enzymes. 3rd ed. Vol. 4. New York: Academic Press; 1971. p. 23-46.
- Hennessey TD and Richmond MH. The purification and some properties of a beta-lactamase (cephalosporinase) synthesized by Enterobactercloacae. Biochem J 109:469-73 (1968) PMID:5685878
- Kuwabara S. Purification and properties of two extracellular beta-lactamases from Bacillus cereus 569-H. Biochem J 118:457-65 (1970) PMID:4990588
- Pollock MR. Penicillinase. In: Boyer PD, Lardy H, Myrback K (eds). The Enzymes. 2nd ed. Vol. 4. New York: Academic Press; 1960. p. 269-278.
- POLLOCK MR et al. Crystalline bacterial penicillinase. Biochem J 62:387-91 (1956) PMID:13303985
- Ross GW and Boulton MG. Purification of beta-lactamases on QAE-sephadex. Biochim Biophys Acta 309:430-9 (1973) PMID:4731970
